Olfr1362 (MGI:MGI:3031196)
GO-CAM causal activity model. Organism: Mus musculus.

Annotated activities:
- Or2w4 acts causally upstream of or within sensory perception of smell [PMID 14611657]
- Or2w4 acts causally upstream of or within G protein-coupled receptor signaling pathway [PMID 14611657]
- Or2w4 has olfactory receptor activity [PMID 14611657]
Other statements:
- Or2w4 (located in membrane) [PMID 14611657]